Relations of Homo sapiens MIR3139 in Comparative Toxicogenomics Database, through Pathway Commons

MIR3139 is affected by chromium(6+) [PMID 35101437].